Pathway: D-ribose degradation
Organism: Glaesserella parasuis serovar 5 (strain SH0165) (Haemophilus parasuis)

Class: Carbohydrate metabolism

Sub-pathway: D-ribose 5-phosphate from beta-D-ribopyranose
Step 1 of 2: D-ribose pyranase, gene rbsD (HAPS_1629), UniProt B8F777, EC 5.4.99.62
  beta-D-ribopyranose = beta-D-ribofuranose [RHEA:25432]
  Location: Cytoplasm
  Evidence for the pathway: by sequence model
